VITAMIN D METABOLISM in Cricetulus griseus
Subsystem of iCHOv1, a genome-scale metabolic model of Cricetulus griseus. It holds 28 reactions and 5 genes.

1. 1-alpha hydroxylation of 25-hydroxy vitamin D
   25-Hydroxyvitamin D3 + H+ + NADPH + O2 → 1-alpha,25-Dihydroxyvitamin D3 + H2O + NADP+  (cytosol)

2. Previtamin D3 formation
   Cholesta-5,7-dien-3beta-ol ⇌ Previtamin D3  (cytosol)

3. Lumisterol 3 formation
   Previtamin D3 ⇌ Lumisterol 3  (cytosol)

4. Vitamin D3 formation
   Previtamin D3 ⇌ Calciol; (+)-Vitamin D3  (cytosol)

5. Tachysterol 3 formation
   Previtamin D3 ⇌ Tachysterol 3  (cytosol)

6. RE1308
   25-Hydroxyvitamin D3 + H+ + NADPH + O2 → 23S,25-dihydroxyvitamin D3 + H2O + NADP+  (cytosol)

7. RE1309
   23S,25-dihydroxyvitamin D3 + H+ + NADH + O2 → 23S,25,26-trihydroxyvitamin D3 + H2O + NAD+  (cytosol)

8. RE1310
   23S,25,26-trihydroxyvitamin D3 + O2 → 25-hydroxyvitamin D3-26,23-lactol + Hydrogen peroxide  (cytosol)

9. RE1311
   25-hydroxyvitamin D3-26,23-lactol + O2 → 25-hydroxyvitamin D3-26,23-lactone + Hydrogen peroxide  (cytosol)

10. RE2240, EC 1.14.13.126
   25-Hydroxyvitamin D3 + H+ + NADPH + O2 → 24R,25-Dihydroxyvitamin D3 + H2O + NADP+  (cytosol)

11. RE2975
   24-oxo-1alpha,25-dihydroxyvitamin D3 + H+ + NADPH + O2 → 24-oxo-1alpha,23,25-trihydroxyvitamin D3 + H2O + NADP+  (cytosol)

12. RE2975
   24-oxo-1alpha,25-dihydroxyvitamin D3 + H+ + NADPH + O2 → 24-oxo-1alpha,23,25-trihydroxyvitamin D3 + H2O + NADP+  (mitochondria)
   Genes: LOC100751280 and Fdx1 and Fdxr

13. RE3144
   24,25,26,27-tetranor-23-oxo-hydroxyvitamin D3 + NADPH + O2 → Calcitroic acid (D3) + H2O + NADP+  (cytosol)

14. RE3144
   24,25,26,27-tetranor-23-oxo-hydroxyvitamin D3 + NADPH + O2 → Calcitroic acid (D3) + H2O + NADP+  (mitochondria)
   Genes: LOC100751280 and Fdx1 and Fdxr

15. Vitamin D-25-hydroxylase (D2)
   H+ + NADPH + O2 + Vitamin D2; ergocalciferol → 25-Hydroxyvitamin D2 + H2O + NADP+  (mitochondria)
   Genes: LOC100751584 and Fdx1 and Fdxr

16. 24R-Vitamin D-25-hydroxylase (D2)
   25-Hydroxyvitamin D2 + H+ + NADPH + O2 → 24R,25-Dihyoxyvitamin D2 + H2O + NADP+  (mitochondria)
   Genes: LOC100751280 and Fdx1 and Fdxr

17. 1-alpha-Vitamin D-24,25-hydroxylase (D2)
   24R,25-Dihyoxyvitamin D2 + H+ + NADPH + O2 → 1-alpha,24R,25-Trihydroxyvitamin D2 + H2O + NADP+  (mitochondria)

18. 1-alpha-Vitamin D-25-hydroxylase (D2)
   25-Hydroxyvitamin D2 + H+ + NADPH + O2 → 1-alpha,25-Dihydroxyvitamin D2 + H2O + NADP+  (mitochondria)
   Genes: LOC100760414 and Fdx1 and Fdxr

19. 1-alpha,24R,25-Vitamin D-hydroxylase (D2)
   1-alpha,25-Dihydroxyvitamin D2 + H+ + NADPH + O2 → 1-alpha,24R,25-Trihydroxyvitamin D2 + H2O + NADP+  (mitochondria)

20. Vitamin D-25-hydroxylase (D3), EC 1.14.13.159
   H+ + NADPH + O2 + Calciol; (+)-Vitamin D3 → 25-Hydroxyvitamin D3 + H2O + NADP+  (mitochondria)
   Genes: LOC100751584 and Fdx1 and Fdxr

21. 24R-Vitamin D-25-hydroxylase (D3), EC 1.14.13.126
   25-Hydroxyvitamin D3 + H+ + NADPH + O2 → 24R,25-Dihydroxyvitamin D3 + H2O + NADP+  (mitochondria)
   Genes: LOC100751280 and Fdx1 and Fdxr

22. 1-alpha-Vitamin D-24,25-hydroxylase (D3)
   24R,25-Dihydroxyvitamin D3 + H+ + NADPH + O2 → 1-alpha,24R,25-Trihydroxyvitamin D3 + H2O + NADP+  (mitochondria)

23. RE1309
   24R,25-Dihydroxyvitamin D3 + H+ + NADH + O2 → 23S,25,26-trihydroxyvitamin D3 + H2O + NAD+  (mitochondria)
   Genes: LOC100751280 and Fdx1 and Fdxr

24. RE1310
   23S,25,26-trihydroxyvitamin D3 + O2 → 25-hydroxyvitamin D3-26,23-lactol + Hydrogen peroxide  (mitochondria)
   Genes: LOC100751280 and Fdx1 and Fdxr

25. RE1311
   25-hydroxyvitamin D3-26,23-lactol + O2 → 25-hydroxyvitamin D3-26,23-lactone + Hydrogen peroxide  (mitochondria)
   Genes: LOC100751280 and Fdx1 and Fdxr

26. 1-alpha-Vitamin D-25-hydroxylase (D3)
   25-Hydroxyvitamin D3 + H+ + NADPH + O2 → 1-alpha,25-Dihydroxyvitamin D3 + H2O + NADP+  (mitochondria)
   Genes: LOC100760414 and Fdx1 and Fdxr

27. 1-alpha,24R,25-Vitamin D-hydroxylase (D3)
   1-alpha,25-Dihydroxyvitamin D3 + H+ + NADPH + O2 → 1-alpha,24R,25-Trihydroxyvitamin D3 + H2O + NADP+  (mitochondria)

28. RE1308
   25-Hydroxyvitamin D3 + H+ + NADPH + O2 → 23S,25-dihydroxyvitamin D3 + H2O + NADP+  (mitochondria)
   Genes: LOC100751280 and Fdx1 and Fdxr